OR6T1 (olfactory receptor, family 6, subfamily T, member 1)
Signalling relations curated in SPIKE. Organism: Homo sapiens.

- Member of: Olfactory receptors-F6 (family)